Organism: Homo sapiens
Source: HGNC, functional category of intercellular communication
Parent category: receptor

Members (2):
BDKRB1, BDKRB2

Category: bradykinin